Organism: Mus musculus
Source: PhosphoSitePlus regulatory sites

Modified sites with a known effect (1):
- S12 phosphorylation: RFDCRSVsGLLTTTP | function: activity, induced; molecular association, regulation; ubiquitination; phosphorylation; enzymatic activity, induced | process: autophagy, inhibited | protein binding: ULK1 (induced) | note: mitophagy inhibited;  induces dysfunctional mitochondria;   Inhibits glucose induced insulin secretion; Ca(2+) mobilization; Induces ULK1 phosphorylation and ubiquitination | PMID 17182616; 38324636

Protein: Stk17b (serine/threonine kinase 17b (apoptosis-inducing))
Protein type: EC 2.7.11.1; KINASE; Kinase, protein; Protein kinase, CAMK; Protein kinase, Ser/Thr (non-receptor)
UniProt: Q8BG48
